2-(2-fluorobenzamido)benzoate ethyl ester
Homo sapiens, Comparative Toxicogenomics Database, MeSH C560790

Interactions in context:
- 2-(2-fluorobenzamido)benzoate ethyl ester inhibits the reaction [N-Formylmethionine Leucyl-Phenylalanine results in increased secretion of ELANE protein] (PMID 21457779)
- 2-(2-fluorobenzamido)benzoate ethyl ester inhibits the reaction [N-Formylmethionine Leucyl-Phenylalanine results in increased expression of ITGAM protein] (PMID 21457779)
- KT 5720 inhibits the reaction [2-(2-fluorobenzamido)benzoate ethyl ester inhibits the reaction [N-Formylmethionine Leucyl-Phenylalanine results in increased expression of ITGAM protein]] (PMID 21457779)
- N-(2-(4-bromocinnamylamino)ethyl)-5-isoquinolinesulfonamide inhibits the reaction [2-(2-fluorobenzamido)benzoate ethyl ester inhibits the reaction [N-Formylmethionine Leucyl-Phenylalanine results in increased expression of ITGAM protein]] (PMID 21457779)

Effects on cell and tissue processes:
- [N-Formylmethionine Leucyl-Phenylalanine co-treated with 2-(2-fluorobenzamido)benzoate ethyl ester] results in increased activation of protein kinase A activity, in Neutrophils, Cells, Cultured (PMID 21457779)
- 2-(2-fluorobenzamido)benzoate ethyl ester inhibits the reaction [N-Formylmethionine Leucyl-Phenylalanine results in increased activation of protein kinase B activity], in Neutrophils, Cells, Cultured (PMID 21457779)
- KT 5720 inhibits the reaction [2-(2-fluorobenzamido)benzoate ethyl ester inhibits the reaction [N-Formylmethionine Leucyl-Phenylalanine results in increased activation of protein kinase B activity]], in Neutrophils, Cells, Cultured (PMID 21457779)
- N-(2-(4-bromocinnamylamino)ethyl)-5-isoquinolinesulfonamide inhibits the reaction [2-(2-fluorobenzamido)benzoate ethyl ester inhibits the reaction [N-Formylmethionine Leucyl-Phenylalanine results in increased activation of protein kinase B activity]], in Neutrophils, Cells, Cultured (PMID 21457779)
- 2-(2-fluorobenzamido)benzoate ethyl ester results in decreased positive regulation of cyclic-nucleotide phosphodiesterase activity, in Neutrophils, Cells, Cultured (PMID 21457779)
- [2-(2-fluorobenzamido)benzoate ethyl ester results in decreased positive regulation of cyclic-nucleotide phosphodiesterase activity] which results in increased abundance of Cyclic AMP, in Neutrophils, Cells, Cultured (PMID 21457779)
- N-Formylmethionine Leucyl-Phenylalanine promotes the reaction [2-(2-fluorobenzamido)benzoate ethyl ester results in decreased positive regulation of cyclic-nucleotide phosphodiesterase activity], in Neutrophils, Cells, Cultured (PMID 21457779)
- N-Formylmethionine Leucyl-Phenylalanine promotes the reaction [[2-(2-fluorobenzamido)benzoate ethyl ester results in decreased positive regulation of cyclic-nucleotide phosphodiesterase activity] which results in increased abundance of Cyclic AMP], in Neutrophils, Cells, Cultured (PMID 21457779)
- 2-(2-fluorobenzamido)benzoate ethyl ester inhibits the reaction [N-Formylmethionine Leucyl-Phenylalanine results in increased positive regulation of reactive oxygen species biosynthetic process], in Neutrophils, Cells, Cultured (PMID 21457779)
- N-(2-(4-bromocinnamylamino)ethyl)-5-isoquinolinesulfonamide inhibits the reaction [2-(2-fluorobenzamido)benzoate ethyl ester inhibits the reaction [N-Formylmethionine Leucyl-Phenylalanine results in increased positive regulation of reactive oxygen species biosynthetic process]], in Neutrophils, Cells, Cultured (PMID 21457779)
- 2-(2-fluorobenzamido)benzoate ethyl ester inhibits the reaction [N-Formylmethionine Leucyl-Phenylalanine results in increased positive regulation of superoxide anion generation], in Neutrophils, Cells, Cultured (PMID 21457779)
- KT 5720 inhibits the reaction [2-(2-fluorobenzamido)benzoate ethyl ester inhibits the reaction [N-Formylmethionine Leucyl-Phenylalanine results in increased positive regulation of superoxide anion generation]], in Neutrophils, Cells, Cultured (PMID 21457779)
- N-(2-(4-bromocinnamylamino)ethyl)-5-isoquinolinesulfonamide inhibits the reaction [2-(2-fluorobenzamido)benzoate ethyl ester inhibits the reaction [N-Formylmethionine Leucyl-Phenylalanine results in increased positive regulation of superoxide anion generation]], in Neutrophils, Cells, Cultured (PMID 21457779)
